EC 2.3.1.122: trehalose O-mycolyltransferase

Class: Transferases (EC 2.-.-.-) > Acyltransferases (EC 2.3.-.-) > Transferring groups other than amino-acyl groups (EC 2.3.1.-)
Reaction catalysed:
- 2 alpha,alpha'-trehalose 6-mycolate = alpha,alpha'-trehalose 6,6'-bismycolate + alpha,alpha-trehalose
Rhea reactions: 2 alpha,alpha'-trehalose 6-mycolate = alpha,alpha'-trehalose 6,6'-bismycolate + alpha,alpha-trehalose (RHEA:23472)
Comments:
- Catalyzes the exchange of mycolic acid between trehalose, trehalose mycolate and trehalose bismycolate.
- Trehalose 6-palmitate can also act as donor.

Swiss-Prot proteins (25 in 14 organisms):
- Mycobacterium avium: fbpA (O52956), fbpB (Q06947), fbpC (O52972)
- Mycobacterium bovis (strain ATCC BAA-935 / AF2122/97): fbpA (P0C2T1), fbpB (P0C2T2), fbpC (P0A4V5)
- Mycobacterium bovis (strain BCG / Pasteur 1173P2): fbpA (A1KQD8), fbpB (A1KJU9)
- Mycobacterium gordonae: fbpA (O06052)
- Mycobacterium intracellulare (strain ATCC 13950 / DSM 43223 / JCM 6384 / NCTC 13025 / 3600): fbpB (Q49575)
- Mycobacterium kansasii: fbpB (P21160)
- Mycobacterium leprae (strain TN): fbpA (Q05861), fbpB (P31951), fbpC (Q05862)
- Mycobacterium marinum: fbpA (Q9KH57)
- Mycobacterium scrofulaceum: fbpB (Q50397)
- Mycobacterium tuberculosis (strain ATCC 25177 / H37Ra): fbpB (A5U3Q3)
- Mycobacterium tuberculosis (strain ATCC 25618 / H37Rv): fbpA (P9WQP3), fbpB (P9WQP1), fbpC (P9WQN9)
- Mycobacterium tuberculosis (strain CDC 1551 / Oshkosh): fbpA (P9WQP2), fbpB (P9WQP0), fbpC (P9WQN8)
- Mycobacterium ulcerans: fbpA (P58248)
- Mycolicibacterium smegmatis (strain ATCC 700084 / mc(2)155) (Mycobacterium smegmatis): fbpB (A0QU51)
